# EIF4E
Type: protein
Organism: Homo sapiens
Identifier: P06730
Protein name: Eukaryotic translation initiation factor 4E

Targets:
- EIF4E up-regulates Protein_synthesis (phenotype) (indirect). PMID 15094766
- EIF4E up-regulates Translational_regulation (phenotype) (indirect). PMID 30459806
- EIF4E is a component of eIF4F_complex (complex). PMID 11408474
- EIF4E up-regulates the activity of MTFP1 by translation regulation. PMID 28918902